(Glc)1 (GlcNAc)1 (LRha)2
KEGG glycan G07778

Properties
- Mass: 675.6
- Composition: (Glc)1 (GlcNAc)1 (LRha)2

Cross-references
- CCSD
- GlyTouCan: G96028DK
- JCGGDB: JCGG-STR013463
